Curated chemical-gene interactions, Comparative Toxicogenomics Database
Organism: Rattus norvegicus

The compound results in increased phosphorylation of protein:
- Akt1 (PMID 18276108)

The compound results in increased expression of protein:
- Rapgef3 (PMID 18276108)

Interactions in context:
- 2-(4-morpholinyl)-8-phenyl-4H-1-benzopyran-4-one inhibits the reaction [the compound promotes the reaction [Nitroprusside results in increased phosphorylation of AKT1 protein]] (PMID 18276108)
- the compound promotes the reaction [Nitroprusside results in increased phosphorylation of AKT1 protein] (PMID 18276108)
- RAPGEF3 mutant form inhibits the reaction [the compound results in increased phosphorylation of AKT1 protein] (PMID 18276108)
- 2-(4-morpholinyl)-8-phenyl-4H-1-benzopyran-4-one inhibits the reaction [the compound promotes the reaction [Nitroprusside results in increased phosphorylation of CREB1 protein]] (PMID 18276108)
- the compound promotes the reaction [Nitroprusside results in increased phosphorylation of CREB1 protein] (PMID 18276108)
- the compound inhibits the reaction [Lipopolysaccharides results in increased secretion of EPX protein] (PMID 11907180)
- the compound inhibits the reaction [ovalbumin-alum results in increased secretion of EPX protein] (PMID 11907180)
- the compound inhibits the reaction [Lipopolysaccharides results in increased secretion of MPO protein] (PMID 11907180)

Effects on cell and tissue processes:
- 2-(4-morpholinyl)-8-phenyl-4H-1-benzopyran-4-one inhibits the reaction [the compound inhibits the reaction [Nitroprusside results in increased apoptotic process]], in Embryo, Mammalian, Heart, Cell Line (PMID 18276108)
- the compound inhibits the reaction [Nitroprusside results in increased apoptotic process], in Embryo, Mammalian, Heart, Cell Line (PMID 18276108)
- N-(2-(4-bromocinnamylamino)ethyl)-5-isoquinolinesulfonamide inhibits the reaction [the compound inhibits the reaction [Nitroprusside results in increased apoptotic process]], in Embryo, Mammalian, Heart, Cell Line (PMID 18276108)
- RAPGEF3 mutant form inhibits the reaction [the compound inhibits the reaction [Nitroprusside results in increased apoptotic process]], in Embryo, Mammalian, Heart, Cell Line (PMID 18276108)
- the compound inhibits the reaction [ovalbumin-alum results in increased positive regulation of eosinophil activation], in Lung, Eosinophils (PMID 11907180)
- the compound inhibits the reaction [ovalbumin-alum results in increased positive regulation of eosinophil extravasation], in Lung, Eosinophils (PMID 11907180)
- the compound inhibits the reaction [Lipopolysaccharides results in increased positive regulation of neutrophil activation], in Lung, Neutrophils (PMID 11907180)
- the compound inhibits the reaction [Lipopolysaccharides results in increased positive regulation of neutrophil extravasation], in Lung, Neutrophils (PMID 11907180)

Compound: Cilomilast (MeSH C433247)
